A KEGG ortholog group

The ortholog described above: serine protease ea
KEGG ortholog K29074
Symbol: EA
EC: 3.4.21.-

## Genes in model organisms
* Drosophila melanogaster (fruit fly): ea
